Type: synthetic organic

Targets:
- Retinoid X receptor-α [RXRA] (agonist, non-selective; pEC50 7.4; human; PMID 19791803)
- Retinoid X receptor-α [RXRA] (agonist, non-selective; pKi 7.9; human; PMID 19791803)

Ligand: fluorobexarotene